A biochemical reaction

Equation:
3-alpha(S)-Strictosidine <=> Strychnine

Substrate-product pairs:
* 3-alpha(S)-Strictosidine / Strychnine (RC02201)

Pathways:
* Indole alkaloid biosynthesis (map00901)
* Biosynthesis of secondary metabolites (map01110)

Name of this reaction: strychnine synthesis
KEGG reaction R08495

Comment:
* multi-step reaction
* incomplete reaction
* possibly intermediate (geissoschizine, see R03820+R05844+R05845+R05824+R03860)
